One subsystem of OptFlux repository model iTT548, a genome-scale metabolic model of an organism that the file does not name: 1 reaction.

1. carvone reductase, EC 1.3.99.25
   Hydron + (+)-(S)-Carvone -> (1R,4S)-Iso-dihydrocarvone  (cytoplasm)

Subsystem: Limonene and pinene degradation